PDLIMs and MAPK and NFKB signaling pathway
PDZ and LIM Domain-Encoding Genes: Their Role in Cancer Development. Xinyuan Jiang, et al. Cancers (Basel). 2023 Oct;15(20). PMC10605254, F6

PDLIMs and MAPK and NF-κB signaling pathway.

Text mining of the figure suggests these Homo sapiens genes: PDLIM3, PDLIM5, PDLIM2, LIMK2, LMO7, PDLIM1, PDLIM4, PDLIM7, STAT3
